A tailoring enzyme of natural product biosynthesis.

Organism: Bacillus subtilis (strain 168)
Cofactors: SAM, FeS
Epimerizes Val4 and Ile12 of the precursor peptide EpeX to d-Val and d-allo-Ile, the only modifications required for epipeptide maturation.

Reaction 1: epimerization. epimerization of L-Ile12 to D-allo-Ile12 of the EpeX precursor peptide
  CC[C@H](C)[C@H](NC(=O)[C@H](Cc1c[nH]c2ccccc12)NC(=O)[C@H](CCCNC(=N)N)NC(=O)[C@H](CC(N)=O)NC(=O)[C@H](CCC(=O)O)NC(=O)[C@H](CCCCN)NC(=O)[C@H](CO)NC(=O)[C@H](CCCCN)NC(=O)[C@@H](NC(=O)[C@H](Cc1ccccc1)NC(=O)[C@H](Cc1ccc(O)cc1)NC(=O)[C@H](Cc1c[nH]c2ccccc12)NC(=O)[C@H](CC(C)C)NC(=O)[C@H](CC(=O)O)NC(=O)[C@H](CC(N)=O)NC(=O)[C@@H](NC(=O)[C@H](CCCCN)NC(=O)[C@H](C)NC(=O)[C@H](CC(C)C)NC(=O)[C@H](CCCCN)NC(=O)[C@H](CCC(N)=O)NC(=O)[C@H](CO)NC(=O)[C@H](CCC(=O)O)NC(=O)[C@H](CC(=O)O)NC(=O)[C@H](CC(C)C)NC(=O)[C@H](CC(C)C)NC(=O)CN)C(C)C)C(C)C)C(=O)N[C@@H](CC(C)C)C(=O)NCC(=O)N[C@@H](CO)C(=O)NCC(=O)N[C@@H](Cc1c[nH]cn1)C(=O)O => CC[C@H](C)[C@@H](NC(=O)[C@H](Cc1c[nH]c2ccccc12)NC(=O)[C@H](CCCNC(=N)N)NC(=O)[C@H](CC(N)=O)NC(=O)[C@H](CCC(=O)O)NC(=O)[C@H](CCCCN)NC(=O)[C@H](CO)NC(=O)[C@H](CCCCN)NC(=O)[C@@H](NC(=O)[C@H](Cc1ccccc1)NC(=O)[C@H](Cc1ccc(O)cc1)NC(=O)[C@H](Cc1c[nH]c2ccccc12)NC(=O)[C@H](CC(C)C)NC(=O)[C@H](CC(=O)O)NC(=O)[C@H](CC(N)=O)NC(=O)[C@@H](NC(=O)[C@H](CCCCN)NC(=O)[C@H](C)NC(=O)[C@H](CC(C)C)NC(=O)[C@H](CCCCN)NC(=O)[C@H](CCC(N)=O)NC(=O)[C@H](CO)NC(=O)[C@H](CCC(=O)O)NC(=O)[C@H](CC(=O)O)NC(=O)[C@H](CC(C)C)NC(=O)[C@H](CC(C)C)NC(=O)CN)C(C)C)C(C)C)C(=O)N[C@@H](CC(C)C)C(=O)NCC(=O)N[C@@H](CO)C(=O)NCC(=O)N[C@@H](Cc1c[nH]cn1)C(=O)O (First epimerization: Ile12 to d-allo-Ile. Only the Cα is inverted; the Cβ configuration is retained.) [intermediate]
  reaction SMARTS: CC[C@H](C)[C@H](NC(=O)[C@H](Cc1c[nH]c2ccccc12)NC(=O)[C@H](CCCNC(=N)N)NC(=O)[C@H](CC(N)=O)NC(=O)[C@H](CCC(=O)O)NC(=O)[C@H](CCCCN)NC(=O)[C@H](CO)NC(=O)[C@H](CCCCN)NC(=O)[C@@H](NC(=O)[C@H](Cc1ccccc1)NC(=O)[C@H](Cc1ccc(O)cc1)NC(=O)[C@H](Cc1c[nH]c2ccccc12)NC(=O)[C@H](CC(C)C)NC(=O)[C@H](CC(=O)O)NC(=O)[C@H](CC(N)=O)NC(=O)[C@@H](NC(=O)[C@H](CCCCN)NC(=O)[C@H](C)NC(=O)[C@H](CC(C)C)NC(=O)[C@H](CCCCN)NC(=O)[C@H](CCC(N)=O)NC(=O)[C@H](CO)NC(=O)[C@H](CCC(=O)O)NC(=O)[C@H](CC(=O)O)NC(=O)[C@H](CC(C)C)NC(=O)[C@H](CC(C)C)NC(=O)CN)C(C)C)C(C)C)C(=O)N[C@@H](CC(C)C)C(=O)NCC(=O)N[C@@H](CO)C(=O)NCC(=O)N[C@@H](Cc1c[nH]cn1)C(=O)O>>CC[C@H](C)[C@@H](NC(=O)[C@H](Cc1c[nH]c2ccccc12)NC(=O)[C@H](CCCNC(=N)N)NC(=O)[C@H](CC(N)=O)NC(=O)[C@H](CCC(=O)O)NC(=O)[C@H](CCCCN)NC(=O)[C@H](CO)NC(=O)[C@H](CCCCN)NC(=O)[C@@H](NC(=O)[C@H](Cc1ccccc1)NC(=O)[C@H](Cc1ccc(O)cc1)NC(=O)[C@H](Cc1c[nH]c2ccccc12)NC(=O)[C@H](CC(C)C)NC(=O)[C@H](CC(=O)O)NC(=O)[C@H](CC(N)=O)NC(=O)[C@@H](NC(=O)[C@H](CCCCN)NC(=O)[C@H](C)NC(=O)[C@H](CC(C)C)NC(=O)[C@H](CCCCN)NC(=O)[C@H](CCC(N)=O)NC(=O)[C@H](CO)NC(=O)[C@H](CCC(=O)O)NC(=O)[C@H](CC(=O)O)NC(=O)[C@H](CC(C)C)NC(=O)[C@H](CC(C)C)NC(=O)CN)C(C)C)C(C)C)C(=O)N[C@@H](CC(C)C)C(=O)NCC(=O)N[C@@H](CO)C(=O)NCC(=O)N[C@@H](Cc1c[nH]cn1)C(=O)O
  evidence: In vitro assay, Site-directed mutagenesis; doi:10.1073/pnas.2529780123, doi:10.1038/nchem.2714
Reaction 2: epimerization. epimerization of L-Val4 to D-Val4 of the mono-epimerized EpeX precursor peptide
  CC[C@H](C)[C@@H](NC(=O)[C@H](Cc1c[nH]c2ccccc12)NC(=O)[C@H](CCCNC(=N)N)NC(=O)[C@H](CC(N)=O)NC(=O)[C@H](CCC(=O)O)NC(=O)[C@H](CCCCN)NC(=O)[C@H](CO)NC(=O)[C@H](CCCCN)NC(=O)[C@@H](NC(=O)[C@H](Cc1ccccc1)NC(=O)[C@H](Cc1ccc(O)cc1)NC(=O)[C@H](Cc1c[nH]c2ccccc12)NC(=O)[C@H](CC(C)C)NC(=O)[C@H](CC(=O)O)NC(=O)[C@H](CC(N)=O)NC(=O)[C@@H](NC(=O)[C@H](CCCCN)NC(=O)[C@H](C)NC(=O)[C@H](CC(C)C)NC(=O)[C@H](CCCCN)NC(=O)[C@H](CCC(N)=O)NC(=O)[C@H](CO)NC(=O)[C@H](CCC(=O)O)NC(=O)[C@H](CC(=O)O)NC(=O)[C@H](CC(C)C)NC(=O)[C@H](CC(C)C)NC(=O)CN)C(C)C)C(C)C)C(=O)N[C@@H](CC(C)C)C(=O)NCC(=O)N[C@@H](CO)C(=O)NCC(=O)N[C@@H](Cc1c[nH]cn1)C(=O)O => CC[C@H](C)[C@@H](NC(=O)[C@H](Cc1c[nH]c2ccccc12)NC(=O)[C@H](CCCNC(=N)N)NC(=O)[C@H](CC(N)=O)NC(=O)[C@H](CCC(=O)O)NC(=O)[C@H](CCCCN)NC(=O)[C@H](CO)NC(=O)[C@H](CCCCN)NC(=O)[C@H](NC(=O)[C@H](Cc1ccccc1)NC(=O)[C@H](Cc1ccc(O)cc1)NC(=O)[C@H](Cc1c[nH]c2ccccc12)NC(=O)[C@H](CC(C)C)NC(=O)[C@H](CC(=O)O)NC(=O)[C@H](CC(N)=O)NC(=O)[C@@H](NC(=O)[C@H](CCCCN)NC(=O)[C@H](C)NC(=O)[C@H](CC(C)C)NC(=O)[C@H](CCCCN)NC(=O)[C@H](CCC(N)=O)NC(=O)[C@H](CO)NC(=O)[C@H](CCC(=O)O)NC(=O)[C@H](CC(=O)O)NC(=O)[C@H](CC(C)C)NC(=O)[C@H](CC(C)C)NC(=O)CN)C(C)C)C(C)C)C(=O)N[C@@H](CC(C)C)C(=O)NCC(=O)N[C@@H](CO)C(=O)NCC(=O)N[C@@H](Cc1c[nH]cn1)C(=O)O (Second epimerization: Val4 to d-Val, acting on the mono-epimerized peptide.) [intermediate]
  reaction SMARTS: CC[C@H](C)[C@@H](NC(=O)[C@H](Cc1c[nH]c2ccccc12)NC(=O)[C@H](CCCNC(=N)N)NC(=O)[C@H](CC(N)=O)NC(=O)[C@H](CCC(=O)O)NC(=O)[C@H](CCCCN)NC(=O)[C@H](CO)NC(=O)[C@H](CCCCN)NC(=O)[C@@H](NC(=O)[C@H](Cc1ccccc1)NC(=O)[C@H](Cc1ccc(O)cc1)NC(=O)[C@H](Cc1c[nH]c2ccccc12)NC(=O)[C@H](CC(C)C)NC(=O)[C@H](CC(=O)O)NC(=O)[C@H](CC(N)=O)NC(=O)[C@@H](NC(=O)[C@H](CCCCN)NC(=O)[C@H](C)NC(=O)[C@H](CC(C)C)NC(=O)[C@H](CCCCN)NC(=O)[C@H](CCC(N)=O)NC(=O)[C@H](CO)NC(=O)[C@H](CCC(=O)O)NC(=O)[C@H](CC(=O)O)NC(=O)[C@H](CC(C)C)NC(=O)[C@H](CC(C)C)NC(=O)CN)C(C)C)C(C)C)C(=O)N[C@@H](CC(C)C)C(=O)NCC(=O)N[C@@H](CO)C(=O)NCC(=O)N[C@@H](Cc1c[nH]cn1)C(=O)O>>CC[C@H](C)[C@@H](NC(=O)[C@H](Cc1c[nH]c2ccccc12)NC(=O)[C@H](CCCNC(=N)N)NC(=O)[C@H](CC(N)=O)NC(=O)[C@H](CCC(=O)O)NC(=O)[C@H](CCCCN)NC(=O)[C@H](CO)NC(=O)[C@H](CCCCN)NC(=O)[C@H](NC(=O)[C@H](Cc1ccccc1)NC(=O)[C@H](Cc1ccc(O)cc1)NC(=O)[C@H](Cc1c[nH]c2ccccc12)NC(=O)[C@H](CC(C)C)NC(=O)[C@H](CC(=O)O)NC(=O)[C@H](CC(N)=O)NC(=O)[C@@H](NC(=O)[C@H](CCCCN)NC(=O)[C@H](C)NC(=O)[C@H](CC(C)C)NC(=O)[C@H](CCCCN)NC(=O)[C@H](CCC(N)=O)NC(=O)[C@H](CO)NC(=O)[C@H](CCC(=O)O)NC(=O)[C@H](CC(=O)O)NC(=O)[C@H](CC(C)C)NC(=O)[C@H](CC(C)C)NC(=O)CN)C(C)C)C(C)C)C(=O)N[C@@H](CC(C)C)C(=O)NCC(=O)N[C@@H](CO)C(=O)NCC(=O)N[C@@H](Cc1c[nH]cn1)C(=O)O
  evidence: In vitro assay, Site-directed mutagenesis; doi:10.1073/pnas.2529780123, doi:10.1038/nchem.2714

References: doi:10.1073/pnas.2529780123, doi:10.1038/nchem.2714, doi:10.1038/s41589-023-01493-1

The enzyme is EpeE, Radical SAM enzyme (MITE MITE0000557; uniprot Q45595, genpept CAB16054.1).